Complex: High-throughput cluster 45
Organism: Saccharomyces cerevisiae S288C
Source: YHTP2008, clusters from affinity purification and mass spectrometry

Subunits:
BRE2
SDC1
SET1
SHG1
SPP1
SWD1
SWD2
SWD3

Related known complex: COMPASS complex